# VV21354 regulon

Organism: Vibrio angustum S14
Source: RegPrecise 3
Regulator type: Transcription factor
Size: 1 genes in 1 operons
Method: comparative genomics reconstruction; positions are relative to the first gene's start codon

Regulated operons:
Operon VAS14_03563
  Site: ACCTGTATTGG-(19)-ATCTGTATTGG at -89 (score 7.8)
  VAS14_03563: hypothetical protein

Biological process: Metabolite transport
Regulator family: GntR/MocR
Regulator locus tag: VAS14_03568
Regulog: VV21354 - Vibrionales
